heteroaryldihydropyrimidine
Canis lupus familiaris, Comparative Toxicogenomics Database, MeSH C000707716

Heteroaryldihydropyrimidine results in increased expression of mRNA:
- CDKN1A, DGAT2, IFRD1, PLIN2, SLC10A2 (PMID 37814191)

Heteroaryldihydropyrimidine results in decreased expression of mRNA:
- HDAC5, INSR, MYLIP (PMID 37814191)
